KLKB1 (Homo sapiens): relations recorded in Comparative Toxicogenomics Database
Pathway Commons computed the links between genes from records about chemicals. Many just mean that two genes share a chemical or a treatment in the cited papers.

KLKB1 has its expression controlled by NOG [PMID 27188386].
KLKB1 has its state changed by ABCG2 [PMID 23896426, 37660740]; CA1 [PMID 23720494, 23896426]; EGF [PMID 1502195, 23896426]; ESR1 [PMID 23896426, 31689473]; GCLC [PMID 23896426]; HSPA1B [PMID 16513158, 23896426]; IFNA1 [PMID 16005709, 23896426]; IFNA13 [PMID 16005709, 23896426]; IFNG [PMID 19306086, 23896426]; IL1A [PMID 1502195, 9278552, 23896426]; IL1B [PMID 1502195, 23896426]; IL6 [PMID 16513158, 20471814, 21333594, 23896426]; LEP [PMID 10965932, 23896426]; MCOLN1 [PMID 20864526, 23896426]; MIR182 [PMID 22045813, 23896426]; MIR183 [PMID 22045813, 23896426]; MIR96 [PMID 22045813, 23896426]; MT1A [PMID 22995156, 23896426]; MT2A [PMID 20303360, 21328412, 23896426]; NBDY [PMID 23720494, 23896426]; NGB [PMID 19154338, 23896426]; PPCDC [PMID 23720494, 23896426]; PSEN1 [PMID 21239495, 23896426]; SLC11A2 [PMID 12388109, 19306086, 22562489, 23896426, 28904291]; SLC30A1 [PMID 18615482, 23896426].
KLKB1 has its state changed by SLC30A2 [PMID 17065149, 17126599, 17349999, 19494234, 19496757, 23896426]; SLC30A3 [PMID 17349999, 23896426]; SLC30A5 [PMID 17234632, 23896426]; SLC30A8 [PMID 16984975, 23896426]; SLC39A1 [PMID 11301334, 12888280, 14525987, 15322118, 17126599, 23896426 and 1 more]; SLC39A14 [PMID 23896426, 28904291]; SLC39A4 [PMID 12801924, 14709598, 15322118, 17126599, 17202136, 23896426]; SLC39A6 [PMID 12839489, 17126599, 18272141, 23896426]; SLC39A8 [PMID 18390834, 22345571, 23896426, 26102734, 34822840]; SLC47A1 [PMID 23896426, 27871888]; SLC47A2 [PMID 23896426, 27871888]; TNF [PMID 7532385, 16513158, 19306086, 22345571, 23896426]; TRPM7 [PMID 23896426, 30770447, 32080757]; TRPV5 [PMID 23896426, 23968883]; TRPV6 [PMID 21146870, 23896426, 23968883].
KLKB1 is affected by 1-naphthyl isothiocyanate [PMID 27344345]; 17beta-estradiol [PMID 20106945]; 2,3,7,8-tetrachlorodibenzodioxine [PMID 16267337, 20106945, 21632981]; Arsenic Trioxide [PMID 29633893]; N-Nitrosopyrrolidine [PMID 32234424]; O-methyleugenol [PMID 32234424]; Rosiglitazone [PMID 25572481]; Zinc deficiency; aflatoxin B1 [PMID 20106945, 22100608, 27153756]; benzo[a]pyrene [PMID 19770486, 27901495, 32234424]; cadmium atom; chlorpromazine [PMID 27344345]; chondroitin sulfate [PMID 18434646]; cyclosporin A [PMID 20106945, 23830897, 27989131]; dorsomorphin [PMID 27188386]; entinostat [PMID 26272509, 27188386]; gingerol [PMID 18030663]; iron dichloride [PMID 35984750]; kojic acid [PMID 16595896]; lead(0) [PMID 19921347]; methotrexate [PMID 17400583]; naphthoquinone [PMID 23811387]; paracetamol [PMID 29067470]; perfluorononanoic acid [PMID 32588087]; phenylmercury acetate [PMID 26272509, 27188386].
KLKB1 is affected by rotenone [PMID 29955902]; sodium arsenite [PMID 29301061]; tamoxifen [PMID 14699072, 17555576]; testosterone [PMID 18030663]; trichostatin A [PMID 24935251]; troglitazone [PMID 25572481]; urethane [PMID 28818685]; valproic acid [PMID 23179753, 24383497, 24935251, 25979313, 26272509, 27188386 and 2 more].